Possible Homo sapiens genes, matched automatically to the figure's text: HLA-DRB1, FLI1, FIGN

Caption: Genes involved in flagellar assembly based on KEGG pathway annotation. The red box represents enzymatic reactions common to both groups, the blue box represents enzymatic reactions unique to the C group at 24 h, and the green box represents enzymatic reactions unique to the H group at 24 h.
Paper: Population response of intestinal microbiota to acute Vibrio alginolyticus infection in half-smooth tongue sole (Cynoglossus semilaevis). Yaotong Hao, et al. Front Microbiol. 2023;14:1178575. PMC10275075, F5
Pathway figure: Population response of intestinal microbiota to acute Vibrio alginolyticus infection in half-smooth tongue sole (Cynoglossus semilaevis)
